MSX1: innate immunity interactions
Curated in InnateDB. Organism: Homo sapiens.

MSX1 interacts with TP53 (physical association). pull down, epithelial cell, cervical cancer cell line, PMID 15705871